Curated chemical-gene interactions, Comparative Toxicogenomics Database
Organism: Homo sapiens

Interactions in context:
- AGT protein polymorphism affects the susceptibility to the compound (PMID 12911327)

Effects on cell and tissue processes:
- the compound results in decreased regulation of blood pressure, in Blood Vessels (PMID 2571590)
- [Nitroglycerin co-treated with Nitroglycerin co-treated with the compound] results in decreased regulation of blood pressure, in Blood Vessels (PMID 2571590)
- the compound results in decreased regulation of heart rate, in Heart (PMID 2571590)

Compound: Celiprolol (MeSH D017272)
